plant arabinogalactan type II degradation

Organisms with evidence: not recorded in this copy
Source: MetaCyc

Reaction steps:
1. a plant arabinogalactan type II => D-galactopyranose + L-arabinofuranose + L-fucopyranose + D-glucuronate + D-mannopyranose (RXN-19761)
   no enzyme is linked to this step in the database

Identifier: PWY-8006
Synonyms: arabino-3,6-galactan; AG II; plant AG type II
Pathway class: Glycan Pathways; Polysaccharide Degradation
Expected taxonomic range: Fungi; Bacteria
